Curated chemical-gene interactions, Comparative Toxicogenomics Database
Organism: Homo sapiens

The compound results in increased expression of mRNA:
- CYP26A1, RARB (PMID 25492813)
- MUC2, MUC5AC (PMID 10953040)

The compound results in increased activity of protein:
- RARA, RARB, RARG (PMID 25492813)

Interactions in context:
- CYP1A1 protein results in increased chemical synthesis of the compound (PMID 10874126)
- CYP26A1 mRNA results in increased chemical synthesis of the compound (PMID 12091498)
- CYP26A1 protein results in increased chemical synthesis of the compound (PMID 17460545, 25492813)
- CYP26A1 protein results in increased metabolism of the compound (PMID 25492813)
- [CYP26A1 protein results in increased metabolism of Tretinoin] which results in increased chemical synthesis of the compound (PMID 25492813)
- Ketoconazole inhibits the reaction [CYP26A1 mRNA results in increased chemical synthesis of the compound] (PMID 12091498)
- [Ketoconazole results in decreased activity of CYP26A1 protein] which results in decreased chemical synthesis of the compound (PMID 25492813)
- [[Ketoconazole results in decreased activity of CYP26A1 protein] which results in decreased metabolism of Tretinoin] which results in decreased chemical synthesis of the compound (PMID 25492813)
- [R 115866 results in decreased activity of CYP26A1 protein] which results in decreased chemical synthesis of the compound (PMID 25492813)
- [[R 115866 results in decreased activity of CYP26A1 protein] which results in decreased metabolism of Tretinoin] which results in decreased chemical synthesis of the compound (PMID 25492813)
- CYP2C8 protein results in increased chemical synthesis of the compound (PMID 10874126)
- CYP2C9 protein results in increased chemical synthesis of the compound (PMID 10874126)
- CYP3A4 protein results in increased chemical synthesis of the compound (PMID 10874126)

Effects on cell and tissue processes:
- [4-(5,6,7,8-tetrahydro-5,5,8,8-tetramethyl-2-anthracenyl)benzoic acid results in increased xenobiotic metabolic process] which results in increased chemical synthesis of the compound, in Lung, Cell Line, Tumor (PMID 10953040)
- [furafylline results in decreased xenobiotic metabolic process] which results in decreased chemical synthesis of the compound, in Microsomes, Liver (PMID 10874126)
- [Ketoconazole results in decreased xenobiotic metabolic process] which results in decreased chemical synthesis of the compound, in Microsomes, Liver (PMID 10874126)
- [Paclitaxel results in decreased xenobiotic metabolic process] which results in decreased chemical synthesis of the compound, in Microsomes, Liver (PMID 10874126)
- [Sulfaphenazole results in decreased xenobiotic metabolic process] which results in decreased chemical synthesis of the compound, in Microsomes, Liver (PMID 10874126)
- [Troleandomycin results in decreased xenobiotic metabolic process] which results in decreased chemical synthesis of the compound, in Microsomes, Liver (PMID 10874126)

Compound: 4-hydroxyretinoic acid (MeSH C019429)
